Organism: Homo sapiens

Regulation collected from pathway and interaction resources:
1. GRK2 (G protein-coupled receptor kinase 2) activates [this gene product] [HPRD, PhosphoPoint, PhosphoSite, SIGNOR, iPTMnet, phosphoELM; PMID 12624098, 11502744]
2. GNAT1 (Guanine nucleotide-binding protein G(t) subunit alpha-1) inhibits (majority of sources) or activates [this gene product] [SIGNOR, Wang; PMID 30962282]
3. MAPK3 (Mitogen-activated protein kinase 3) acts on [this gene product] [HPRD, PhosphoPoint, PhosphoSite, iPTMnet; PMID 12624098]
4. SRC (Proto-oncogene tyrosine-protein kinase Src) acts on [this gene product] [HPRD, PhosphoPoint; PMID 12624098]
5. Signalling regulators without a cited paper, each acts on [this gene product]: A0A0S2Z3I6 [iPTMnet]
6. Signalling regulators without a cited paper, each inhibits [this gene product]: GNB5, RGS9, RGS9BP [Wang]
7. Signalling regulators without a cited paper, each activates [this gene product]: SLC6A13 [Cui2007, Wang]
8. Phosphorylation at Thr22 by MAPK3 [HPRD, KEA, PhosphoSite; PMID 12624098]
9. Phosphorylation at Thr62 by GRK2 [HPRD, KEA, SIGNOR, phosphoELM; PMID 11502744, 12624098]
10. Binding partners, no direction known: PDE6B [Cui2007, Wang]

Intercellular roles and location: intracellular, receptor

Target: PDE6G
Identifier: P18545
Protein name: Rod cGMP 3',5'-cyclic phosphodiesterase subunit gamma